MNXR130332: reaction in the MetaNetX namespace

Reaction: acetyl-CoA (MNXM1104266) + netilmycin (MNXM739150) = N6'-Acetylnetilmicin (MNXM168646) + CoA (MNXM727276)
Not balanced or not checked.
Compounds:
- acetyl-CoA (MNXM1104266; chebi:57288), C23H34N7O17P3S, charge -4, SMILES CC(=O)SCCNC(=O)CCNC(=O)[C@H](O)C(C)(C)COP(=O)([O-])OP(=O)([O-])OC[C@H]1O[C@@H](N2C=NC3=C2N=CN=C3N)[C@H](O)[C@@H]1OP(=O)([O-])[O-]
- netilmycin (MNXM739150; chebi:7528), C21H41N5O7, charge 0, SMILES CCN[C@@H]1C[C@H](N)[C@@H](O[C@H]2OC(CN)=CC[C@H]2N)[C@H](O)[C@H]1O[C@H]1OC[C@H](O)[C@@H](NC)[C@@]1(C)O
- N6'-Acetylnetilmicin (MNXM168646; sabiorkM:26291)
- CoA (MNXM727276; chebi:57287), C21H32N7O16P3S, charge -4, SMILES CC(C)(COP(=O)([O-])OP(=O)([O-])OC[C@H]1O[C@@H](N2C=NC3=C2N=CN=C3N)[C@H](O)[C@@H]1OP(=O)([O-])[O-])[C@@H](O)C(=O)NCCC(=O)NCCS
EC numbers: 2.3.1

The same reaction in each source database:
- SABIO-RK 11233: Acetyl-CoA + Netilmicin = Coenzyme A + N6'-Acetylnetilmicin
